Curated chemical-gene interactions, Comparative Toxicogenomics Database (part 60 of 72)
Organism: Homo sapiens

- the compound promotes the reaction [oxidized-L-alpha-1-palmitoyl-2-arachidonoyl-sn-glycero-3-phosphorylcholine affects the expression of TP53BP2 mRNA] (PMID 17655762)
- [Air Pollutants results in increased abundance of the compound analog] which results in decreased expression of TP53I11 mRNA (PMID 38156290)
- [Air Pollutants results in increased abundance of the compound] which results in decreased expression of TP53I11 mRNA (PMID 38156290)
- [Air Pollutants results in increased abundance of the compound] which results in increased expression of TP53INP1 mRNA (PMID 38156290)
- [Air Pollutants results in increased abundance of the compound analog] which results in decreased expression of TP53INP2 mRNA (PMID 38156290)
- [Air Pollutants results in increased abundance of the compound] which results in decreased expression of TP53TG1 mRNA (PMID 38156290)
- [Air Pollutants results in increased abundance of the compound analog] which results in decreased expression of TP63 mRNA (PMID 38156290)
- [Air Pollutants results in increased abundance of the compound] which results in decreased expression of TP63 mRNA (PMID 38156290)
- [[Gasoline co-treated with 1-Butanol] results in increased abundance of [the compound co-treated with Polycyclic Aromatic Hydrocarbons]] which results in increased expression of TP63 mRNA (PMID 29432896)
- [[Gasoline co-treated with Ethanol] results in increased abundance of [the compound co-treated with Polycyclic Aromatic Hydrocarbons]] which results in increased expression of TP63 mRNA (PMID 29432896)
- [[Gasoline co-treated with isobutyl alcohol] results in increased abundance of [the compound co-treated with Polycyclic Aromatic Hydrocarbons]] which results in increased expression of TP63 mRNA (PMID 29432896)
- [Gasoline results in increased abundance of [the compound co-treated with Polycyclic Aromatic Hydrocarbons]] which results in increased expression of TP63 mRNA (PMID 29432896)
- [Vehicle Emissions results in increased abundance of the compound] which results in increased expression of TP63 mRNA (PMID 36877189)
- [Air Pollutants results in increased abundance of the compound] which results in decreased expression of TPBG mRNA (PMID 37586242)
- [Vehicle Emissions results in increased abundance of the compound] which results in decreased expression of TPCN1 mRNA (PMID 36877189)
- [[Gasoline co-treated with 1-Butanol] results in increased abundance of [the compound co-treated with Polycyclic Aromatic Hydrocarbons]] which results in increased expression of TPD52L1 mRNA (PMID 29432896)
- [[Gasoline co-treated with Ethanol] results in increased abundance of [the compound co-treated with Polycyclic Aromatic Hydrocarbons]] which results in increased expression of TPD52L1 mRNA (PMID 29432896)
- [[Gasoline co-treated with isobutyl alcohol] results in increased abundance of [the compound co-treated with Polycyclic Aromatic Hydrocarbons]] which results in increased expression of TPD52L1 mRNA (PMID 29432896)
- [Gasoline results in increased abundance of [the compound co-treated with Polycyclic Aromatic Hydrocarbons]] which results in increased expression of TPD52L1 mRNA (PMID 29432896)
- [[Gasoline co-treated with isobutyl alcohol] results in increased abundance of [the compound co-treated with Polycyclic Aromatic Hydrocarbons]] which affects the expression of TPD52L2 mRNA (PMID 29432896)
- [Vehicle Emissions results in increased abundance of the compound] which affects the expression of TPI1 mRNA (PMID 36877189)
- [Air Pollutants results in increased abundance of the compound analog] which results in decreased expression of TPM1 mRNA (PMID 38156290)
- [Air Pollutants results in increased abundance of the compound] which results in decreased expression of TPM1 mRNA (PMID 38156290)
- [Vehicle Emissions results in increased abundance of the compound] which results in decreased expression of TPM1 mRNA (PMID 36877189)
- [Air Pollutants results in increased abundance of the compound] which results in decreased expression of TPM2 mRNA (PMID 38156290)
- [Gasoline results in increased abundance of [the compound co-treated with Polycyclic Aromatic Hydrocarbons]] which results in decreased expression of TPM3 mRNA (PMID 29432896)
- [[Gasoline co-treated with isobutyl alcohol] results in increased abundance of [the compound co-treated with Polycyclic Aromatic Hydrocarbons]] which results in increased expression of TPM3P8 mRNA (PMID 29432896)
- [[Gasoline co-treated with 1-Butanol] results in increased abundance of [the compound co-treated with Polycyclic Aromatic Hydrocarbons]] which results in increased expression of TPM4 mRNA (PMID 29432896)
- oxidized-L-alpha-1-palmitoyl-2-arachidonoyl-sn-glycero-3-phosphorylcholine promotes the reaction [the compound affects the expression of TPP1 mRNA] (PMID 17655762)
- the compound promotes the reaction [oxidized-L-alpha-1-palmitoyl-2-arachidonoyl-sn-glycero-3-phosphorylcholine affects the expression of TPP1 mRNA] (PMID 17655762)
- [Air Pollutants results in increased abundance of the compound] which results in increased expression of TPPP3 mRNA (PMID 37586242)
- [Air Pollutants results in increased abundance of the compound] which results in decreased expression of TPRG1L mRNA (PMID 37586242)
- [Air Pollutants results in increased abundance of the compound] which results in decreased expression of TPRKB mRNA (PMID 37586242)
- [Gasoline results in increased abundance of [the compound co-treated with Polycyclic Aromatic Hydrocarbons]] which results in decreased expression of TPRKB mRNA (PMID 29432896)
- [Air Pollutants results in increased abundance of the compound] which results in increased expression of TPSD1 mRNA (PMID 37586242)
- [Air Pollutants results in increased abundance of the compound] which results in decreased expression of TPST1 mRNA (PMID 37586242)
- oxidized-L-alpha-1-palmitoyl-2-arachidonoyl-sn-glycero-3-phosphorylcholine promotes the reaction [the compound affects the expression of TPST1 mRNA] (PMID 17655762)
- the compound promotes the reaction [oxidized-L-alpha-1-palmitoyl-2-arachidonoyl-sn-glycero-3-phosphorylcholine affects the expression of TPST1 mRNA] (PMID 17655762)
- [Air Pollutants results in increased abundance of the compound] which results in decreased expression of TPX2 mRNA (PMID 38156290)
- [Vehicle Emissions results in increased abundance of the compound] which results in increased expression of TRABD mRNA (PMID 36877189)
- [Air Pollutants results in increased abundance of the compound] which results in increased expression of TRAF1 mRNA (PMID 37586242, 38156290)
- [Air Pollutants results in increased abundance of the compound] which results in increased expression of TRAF3IP2-AS1 mRNA (PMID 38156290)
- [Air Pollutants results in increased abundance of the compound] which results in increased expression of TRAF5 mRNA (PMID 38156290)
- [Air Pollutants results in increased abundance of the compound] which results in increased expression of TRAF6 protein (PMID 35795853)
- CU-CPT22 inhibits the reaction [the compound results in increased expression of TRAF6 mRNA] (PMID 39189708)
- CU-CPT22 inhibits the reaction [the compound results in increased expression of TRAF6 protein] (PMID 39189708)
- ethyl 6-(N-(2-chloro-4-fluorophenyl)sulfamoyl)cyclohex-1-ene-1-carboxylate inhibits the reaction [the compound results in increased expression of TRAF6 mRNA] (PMID 39189708)
- ethyl 6-(N-(2-chloro-4-fluorophenyl)sulfamoyl)cyclohex-1-ene-1-carboxylate inhibits the reaction [the compound results in increased expression of TRAF6 protein] (PMID 39189708)
- salvianolic acid B inhibits the reaction [[Air Pollutants results in increased abundance of the compound] which results in increased expression of TRAF6 protein] (PMID 35795853)
- ST2825 inhibits the reaction [[Air Pollutants results in increased abundance of the compound] which results in increased expression of TRAF6 protein] (PMID 35795853)
- [[Gasoline co-treated with 1-Butanol] results in increased abundance of [the compound co-treated with Polycyclic Aromatic Hydrocarbons]] which results in increased expression of TRAK1 mRNA (PMID 29432896)
- [Air Pollutants results in increased abundance of the compound] which results in decreased expression of TRAK2 mRNA (PMID 37586242)
- [Air Pollutants results in increased abundance of the compound] which results in decreased expression of TRAM1 mRNA (PMID 37586242)
- [[Gasoline co-treated with Ethanol] results in increased abundance of [the compound co-treated with Polycyclic Aromatic Hydrocarbons]] which results in decreased expression of TRAM1 mRNA (PMID 29432896)
- [Air Pollutants results in increased abundance of the compound] which results in decreased expression of TRAM1L1 mRNA (PMID 37586242, 38156290)
- [Air Pollutants results in increased abundance of the compound] which results in decreased expression of TRAM2 mRNA (PMID 38156290)
- [Air Pollutants results in increased abundance of the compound] which results in decreased expression of TRAPPC1 mRNA (PMID 38156290)
- [Air Pollutants results in increased abundance of the compound] which results in decreased expression of TRAPPC11 mRNA (PMID 37586242)
- [Air Pollutants results in increased abundance of the compound] which results in decreased expression of TRAPPC13 mRNA (PMID 37586242)
- 2-methyl-2H-pyrazole-3-carboxylic acid (2-methyl-4-o-tolylazophenyl)amide inhibits the reaction [the compound results in increased expression of TRAPPC3 mRNA] (PMID 28655636)
- [Air Pollutants results in increased abundance of the compound] which results in decreased expression of TRAPPC3 mRNA (PMID 37586242)
- [[Gasoline co-treated with 1-Butanol] results in increased abundance of [the compound co-treated with Polycyclic Aromatic Hydrocarbons]] which results in decreased expression of TRAPPC3 mRNA (PMID 29432896)
- [Air Pollutants results in increased abundance of the compound] which results in decreased expression of TRAPPC6B mRNA (PMID 37586242)
- [Air Pollutants results in increased abundance of the compound] which results in increased expression of TRAPPC6B mRNA (PMID 38156290)
- [Air Pollutants results in increased abundance of the compound] which results in decreased expression of TRAPPC8 mRNA (PMID 37586242)
- 2-methyl-2H-pyrazole-3-carboxylic acid (2-methyl-4-o-tolylazophenyl)amide inhibits the reaction [the compound results in increased expression of TRAPPC9 mRNA] (PMID 28655636)
- [Air Pollutants results in increased abundance of the compound] which results in decreased expression of TRAV12-3 mRNA (PMID 38200189)
- [Air Pollutants results in increased abundance of the compound] which results in decreased expression of TRDMT1 mRNA (PMID 38156290)
- [Air Pollutants results in increased abundance of the compound] which results in decreased expression of TRE-CTC1-1 mRNA (PMID 38200189)
- [Air Pollutants results in increased abundance of the compound] which results in decreased expression of TREML1 mRNA (PMID 38200189)
- [Air Pollutants results in increased abundance of the compound] which results in increased expression of TREML1 mRNA (PMID 37586242)
- [Air Pollutants results in increased abundance of the compound analog] which results in decreased expression of TRERF1 mRNA (PMID 38156290)
- [Air Pollutants results in increased abundance of the compound] which results in decreased expression of TRERF1 mRNA (PMID 38156290)
- [[Gasoline co-treated with 1-Butanol] results in increased abundance of [the compound co-treated with Polycyclic Aromatic Hydrocarbons]] which results in decreased expression of TRGV5 mRNA (PMID 29432896)
- [Gasoline results in increased abundance of [the compound co-treated with Polycyclic Aromatic Hydrocarbons]] which results in decreased expression of TRGV5 mRNA (PMID 29432896)
- [Air Pollutants results in increased abundance of the compound] which results in decreased expression of TRHDE mRNA (PMID 37586242)
- [Air Pollutants results in increased abundance of the compound] which results in decreased expression of TRIAP1 mRNA (PMID 37586242)
- [Air Pollutants results in increased abundance of the compound] which results in increased expression of TRIB1 mRNA (PMID 37586242)
- [[Gasoline co-treated with 1-Butanol] results in increased abundance of [the compound co-treated with Polycyclic Aromatic Hydrocarbons]] which results in increased expression of TRIB1 mRNA (PMID 29432896)
- [Air Pollutants results in increased abundance of the compound analog] which results in decreased expression of TRIB2 mRNA (PMID 38156290)
- [Air Pollutants results in increased abundance of the compound] which results in decreased expression of TRIB2 mRNA (PMID 38156290)
- [Air Pollutants results in increased abundance of the compound analog] which results in increased expression of TRIB3 mRNA (PMID 38156290)
- [Air Pollutants results in increased abundance of the compound] which results in increased expression of TRIB3 mRNA (PMID 38156290)
- oxidized-L-alpha-1-palmitoyl-2-arachidonoyl-sn-glycero-3-phosphorylcholine promotes the reaction [the compound affects the expression of TRIB3 mRNA] (PMID 17655762)
- the compound promotes the reaction [oxidized-L-alpha-1-palmitoyl-2-arachidonoyl-sn-glycero-3-phosphorylcholine affects the expression of TRIB3 mRNA] (PMID 17655762)
- [Air Pollutants results in increased abundance of the compound] which results in decreased expression of TRIDDENT mRNA (PMID 38156290)
- [Vehicle Emissions results in increased abundance of the compound] which results in decreased expression of TRIM14 mRNA (PMID 36877189)
- [Air Pollutants results in increased abundance of the compound] which results in increased expression of TRIM16 mRNA (PMID 38156290)
- [Vehicle Emissions results in increased abundance of the compound] which results in increased expression of TRIM16L mRNA (PMID 38156290)
- [Air Pollutants results in increased abundance of the compound] which results in increased expression of TRIM17 mRNA (PMID 37586242)
- [Air Pollutants results in increased abundance of the compound] which results in increased expression of TRIM2 mRNA (PMID 38156290)
- [Vehicle Emissions results in increased abundance of the compound] which affects the expression of TRIM2 mRNA (PMID 36877189)
- [Air Pollutants results in increased abundance of the compound] which results in decreased expression of TRIM22 mRNA (PMID 37586242)
- [Air Pollutants results in increased abundance of the compound analog] which results in decreased expression of TRIM29 mRNA (PMID 38156290)
- [Air Pollutants results in increased abundance of the compound] which results in decreased expression of TRIM29 mRNA (PMID 38156290)
- [Air Pollutants results in increased abundance of the compound] which results in increased expression of TRIM31 mRNA (PMID 37586242)
- [[Gasoline co-treated with isobutyl alcohol] results in increased abundance of [the compound co-treated with Polycyclic Aromatic Hydrocarbons]] which results in decreased expression of TRIM33 mRNA (PMID 29432896)
- [Vehicle Emissions results in increased abundance of the compound] which results in decreased expression of TRIM34 mRNA (PMID 36877189)
- [Air Pollutants results in increased abundance of the compound] which results in increased expression of TRIM36 mRNA (PMID 38156290)
- [Air Pollutants results in increased abundance of the compound] which results in increased expression of TRIM39 mRNA (PMID 38156290)
- [Air Pollutants results in increased abundance of the compound] which results in increased expression of TRIM41 mRNA (PMID 37586242)
- [Air Pollutants results in increased abundance of the compound analog] which results in decreased expression of TRIM46 mRNA (PMID 38156290)
- [Air Pollutants results in increased abundance of the compound] which results in decreased expression of TRIM46 mRNA (PMID 38156290)
- [[Gasoline co-treated with 1-Butanol] results in increased abundance of [the compound co-treated with Polycyclic Aromatic Hydrocarbons]] which results in increased expression of TRIM47 mRNA (PMID 29432896)
- [[Gasoline co-treated with isobutyl alcohol] results in increased abundance of [the compound co-treated with Polycyclic Aromatic Hydrocarbons]] which results in increased expression of TRIM47 mRNA (PMID 29432896)
- [Air Pollutants results in increased abundance of the compound] which results in increased expression of TRIM54 mRNA (PMID 37586242)
- [Air Pollutants results in increased abundance of the compound] which results in increased expression of TRIM58 mRNA (PMID 38200189)
- [Air Pollutants results in increased abundance of the compound] which results in decreased expression of TRIM59 mRNA (PMID 37586242)
- [Air Pollutants results in increased abundance of the compound analog] which results in decreased expression of TRIM6 mRNA (PMID 38156290)
- [Air Pollutants results in increased abundance of the compound] which results in decreased expression of TRIM6 mRNA (PMID 37586242, 38156290)
- [Air Pollutants results in increased abundance of the compound] which results in decreased expression of TRIM67-AS1 mRNA (PMID 38200189)
- [Air Pollutants results in increased abundance of the compound] which results in decreased expression of TRIM68 mRNA (PMID 37586242)
- [Air Pollutants results in increased abundance of the compound] which affects the methylation of and affects the expression of TRIM69 mRNA (PMID 33212358)
- [Air Pollutants results in increased abundance of the compound] which results in decreased expression of TRIM7 mRNA (PMID 38156290)
- [Air Pollutants results in increased abundance of the compound] which results in increased expression of TRIM8 mRNA (PMID 37586242)
- [Vehicle Emissions results in increased abundance of the compound] which results in increased expression of TRIM8 mRNA (PMID 36877189)
- [Air Pollutants results in increased abundance of the compound] which affects the methylation of TRIO gene (PMID 29935799)
- [[Gasoline co-treated with 1-Butanol] results in increased abundance of [the compound co-treated with Polycyclic Aromatic Hydrocarbons]] which results in increased expression of TRIOBP mRNA (PMID 29432896)
- [Air Pollutants results in increased abundance of the compound] which results in decreased expression of TRIP13 mRNA (PMID 37586242)
- [Air Pollutants results in increased abundance of the compound] which results in decreased expression of TRIP4 mRNA (PMID 37586242)
- [Gasoline results in increased abundance of [the compound co-treated with Polycyclic Aromatic Hydrocarbons]] which results in increased expression of TRIR mRNA (PMID 29432896)
- [Air Pollutants results in increased abundance of the compound] which results in decreased expression of TRK-CTT1-2 mRNA (PMID 38200189)
- [Air Pollutants results in increased abundance of the compound] which results in increased expression of TRMT1 mRNA (PMID 38156290)
- [[Gasoline co-treated with 1-Butanol] results in increased abundance of [the compound co-treated with Polycyclic Aromatic Hydrocarbons]] which results in increased expression of TRMT1 mRNA (PMID 29432896)
- [Vehicle Emissions results in increased abundance of the compound] which results in decreased expression of TRMT1 mRNA (PMID 36877189)
- [Air Pollutants results in increased abundance of the compound] which results in decreased expression of TRMT10A mRNA (PMID 37586242)
- 2-methyl-2H-pyrazole-3-carboxylic acid (2-methyl-4-o-tolylazophenyl)amide inhibits the reaction [the compound results in increased expression of TRMT10B mRNA] (PMID 28655636)
- [Air Pollutants results in increased abundance of the compound] which results in decreased expression of TRMT10C mRNA (PMID 37586242)
- [Air Pollutants results in increased abundance of the compound] which results in decreased expression of TRMT13 mRNA (PMID 37586242)
- [Air Pollutants results in increased abundance of the compound] which results in decreased expression of TRMT1L mRNA (PMID 37586242)
- [Gasoline results in increased abundance of [the compound co-treated with Polycyclic Aromatic Hydrocarbons]] which results in increased expression of TRMT5 mRNA (PMID 29432896)
- [Air Pollutants results in increased abundance of the compound] which results in decreased expression of TRMT6 mRNA (PMID 37586242)
- [Air Pollutants results in increased abundance of the compound] which results in decreased expression of TRMT61B mRNA (PMID 37586242)
- [Air Pollutants results in increased abundance of the compound] which results in increased expression of TRNAU1AP mRNA (PMID 35653832)
- [Air Pollutants results in increased abundance of the compound] which results in decreased expression of TRNC mRNA (PMID 38156290, 38200189)
- [Air Pollutants results in increased abundance of the compound] which results in decreased expression of TRND mRNA (PMID 38200189)
- [Air Pollutants results in increased abundance of the compound] which results in decreased expression of TRNE mRNA (PMID 38200189)
- [[Air Pollutants, Occupational results in increased abundance of Dust] which results in increased abundance of the compound] which results in decreased methylation of TRNF (PMID 28274239)
- [Air Pollutants results in increased abundance of the compound] which results in decreased expression of TRNF mRNA (PMID 38200189)
- [Air Pollutants results in increased abundance of the compound] which results in decreased expression of TRNG mRNA (PMID 38156290, 38200189)
- [Air Pollutants results in increased abundance of the compound] which results in decreased expression of TRNH mRNA (PMID 38156290)
- [Air Pollutants results in increased abundance of the compound] which results in decreased expression of TRNI mRNA (PMID 38200189)
- [Air Pollutants results in increased abundance of the compound] which results in decreased expression of TRNL1 mRNA (PMID 38156290, 38200189)
- [Air Pollutants results in increased abundance of the compound] which results in decreased expression of TRNL2 mRNA (PMID 38200189)
- [Air Pollutants results in increased abundance of the compound] which results in decreased expression of TRNM mRNA (PMID 38200189)
- [Air Pollutants results in increased abundance of the compound] which results in decreased expression of TRNP mRNA (PMID 38156290, 38200189)
- [Air Pollutants results in increased abundance of the compound] which results in decreased expression of TRNP1 mRNA (PMID 38156290)
- [Air Pollutants results in increased abundance of the compound] which results in decreased expression of TRNQ mRNA (PMID 38156290)
- [Air Pollutants results in increased abundance of the compound] which results in decreased expression of TRNR mRNA (PMID 38200189)
- [Air Pollutants results in increased abundance of the compound analog] which results in decreased expression of TRNS2 mRNA (PMID 38156290)
- [Air Pollutants results in increased abundance of the compound] which results in decreased expression of TRNS2 mRNA (PMID 38156290, 38200189)
- [Air Pollutants results in increased abundance of the compound] which results in decreased expression of TRNT mRNA (PMID 38156290, 38200189)
- [Air Pollutants results in increased abundance of the compound] which results in decreased expression of TRNT1 mRNA (PMID 37586242)
- [Air Pollutants results in increased abundance of the compound] which results in decreased expression of TRNV mRNA (PMID 38156290, 38200189)
- [Air Pollutants results in increased abundance of the compound] which results in decreased expression of TRNY mRNA (PMID 38200189)
- [[Gasoline co-treated with Ethanol] results in increased abundance of [the compound co-treated with Polycyclic Aromatic Hydrocarbons]] which results in decreased expression of TROAP mRNA (PMID 29432896)
- pifithrin inhibits the reaction [the compound affects the localization of TRP53 protein] (PMID 16946128)
- pifithrin inhibits the reaction [the compound results in increased expression of TRP53 mRNA] (PMID 16946128)
- pifithrin inhibits the reaction [the compound results in increased expression of TRP53 protein] (PMID 16946128)
- Glutathione inhibits the reaction [the compound results in increased activity of TRPA1 protein] (PMID 23541125)
- [Air Pollutants results in increased abundance of the compound] which results in decreased expression of TRPC1 mRNA (PMID 37586242)
- [Air Pollutants results in increased abundance of the compound] which results in increased expression of TRPM2-AS mRNA (PMID 37586242)
- [Air Pollutants results in increased abundance of the compound] which results in increased expression of TRPM4 mRNA (PMID 38156290)
- [Vehicle Emissions results in increased abundance of the compound] which results in increased expression of TRPM4 mRNA (PMID 36877189)
- [[Gasoline co-treated with 1-Butanol] results in increased abundance of [the compound co-treated with Polycyclic Aromatic Hydrocarbons]] which results in decreased expression of TRPT1 mRNA (PMID 29432896)
- [Air Pollutants results in increased abundance of the compound] which results in decreased expression of TRP-TGG3-3 mRNA (PMID 38200189)
- Oleic Acid inhibits the reaction [the compound results in increased expression of and results in increased phosphorylation of TRPV1 protein] (PMID 38456238)
- the compound results in increased expression of and results in increased phosphorylation of TRPV1 protein (PMID 38456238)
- TRPV1 gene SNP affects the susceptibility to [Vehicle Emissions results in increased abundance of the compound] (PMID 26599707)
- [Air Pollutants results in increased abundance of the compound] which results in increased expression of TRPV4 mRNA (PMID 37586242)
- [Vehicle Emissions results in increased abundance of the compound] which results in increased expression of TRRAP mRNA (PMID 36877189)
- [Air Pollutants results in increased abundance of the compound] which results in decreased expression of TRR-TCG2-1 mRNA (PMID 38200189)
- [Air Pollutants results in increased abundance of the compound] which results in decreased expression of TRS-TGA1-1 mRNA (PMID 38200189)
- [Air Pollutants results in increased abundance of the compound] which results in decreased expression of TRU-TCA1-1 mRNA (PMID 38200189)
- [Vehicle Emissions results in increased abundance of the compound] which results in increased expression of TSC2 mRNA (PMID 36877189)
- [Air Pollutants results in increased abundance of the compound] which results in decreased expression of TSC22D1 mRNA (PMID 38156290)
- [Gasoline results in increased abundance of [the compound co-treated with Polycyclic Aromatic Hydrocarbons]] which results in increased expression of TSC22D3 mRNA (PMID 29432896)
- oxidized-L-alpha-1-palmitoyl-2-arachidonoyl-sn-glycero-3-phosphorylcholine promotes the reaction [the compound affects the expression of TSC22D3 mRNA] (PMID 17655762)
- the compound promotes the reaction [oxidized-L-alpha-1-palmitoyl-2-arachidonoyl-sn-glycero-3-phosphorylcholine affects the expression of TSC22D3 mRNA] (PMID 17655762)
- 2-methyl-2H-pyrazole-3-carboxylic acid (2-methyl-4-o-tolylazophenyl)amide inhibits the reaction [the compound results in increased expression of TSEN15 mRNA] (PMID 28655636)
- [[Gasoline co-treated with isobutyl alcohol] results in increased abundance of [the compound co-treated with Polycyclic Aromatic Hydrocarbons]] which results in increased expression of TSEN15 mRNA (PMID 29432896)
- [Air Pollutants results in increased abundance of the compound] which results in decreased expression of TSEN34 mRNA (PMID 37586242)
- [[Gasoline co-treated with 1-Butanol] results in increased abundance of [the compound co-treated with Polycyclic Aromatic Hydrocarbons]] which results in increased expression of TSEN54 mRNA (PMID 29432896)
- 2-methyl-2H-pyrazole-3-carboxylic acid (2-methyl-4-o-tolylazophenyl)amide inhibits the reaction [the compound results in increased expression of TSFM mRNA] (PMID 28655636)
- [Air Pollutants results in increased abundance of the compound] which results in decreased expression of TSG101 mRNA (PMID 37586242)
- oxidized-L-alpha-1-palmitoyl-2-arachidonoyl-sn-glycero-3-phosphorylcholine promotes the reaction [the compound affects the expression of TSG101 mRNA] (PMID 17655762)
- the compound promotes the reaction [oxidized-L-alpha-1-palmitoyl-2-arachidonoyl-sn-glycero-3-phosphorylcholine affects the expression of TSG101 mRNA] (PMID 17655762)
- [Air Pollutants results in increased abundance of the compound] which affects the methylation of TSHR gene (PMID 35835166)
- 2-methyl-2H-pyrazole-3-carboxylic acid (2-methyl-4-o-tolylazophenyl)amide inhibits the reaction [the compound results in increased expression of TSLP mRNA] (PMID 29753051)
- 3-(4-methylphenylsulfonyl)-2-propenenitrile inhibits the reaction [the compound results in increased expression of TSLP mRNA] (PMID 29753051)
- Acetylcysteine inhibits the reaction [the compound results in increased expression of TSLP mRNA] (PMID 18049884, 29753051)
- [Air Pollutants results in increased abundance of the compound] which results in decreased expression of TSLP mRNA (PMID 37586242)
- [Air Pollutants results in increased abundance of the compound] which results in increased expression of TSLP mRNA (PMID 38156290)
- chelex inhibits the reaction [the compound results in increased secretion of TSLP protein] (PMID 39189708)
- Deferoxamine inhibits the reaction [the compound results in increased secretion of TSLP protein] (PMID 39189708)
- [Vehicle Emissions results in increased abundance of the compound] which results in increased expression of TSNARE1 mRNA (PMID 36877189)
- [Air Pollutants results in increased abundance of the compound analog] which results in decreased expression of TSPAN1 mRNA (PMID 38156290)
- [Air Pollutants results in increased abundance of the compound] which results in decreased expression of TSPAN1 mRNA (PMID 38156290)
- [Air Pollutants results in increased abundance of the compound] which results in decreased expression of TSPAN15 mRNA (PMID 38156290)
- [Vehicle Emissions results in increased abundance of the compound] which results in decreased expression of TSPAN3 mRNA (PMID 36877189)

Compound: Particulate Matter (MeSH D052638)
